Compound: Hydroxyzine
KEGG compound C07045

[Properties]
  Formula: C21H27ClN2O2
  Exact mass: 374.1761
  Mol weight: 374.90

[Comment]
  Same as: D08054

[Cross-references]
  CAS: 68-88-2
  PubChem: 9257
  NIKKAJI: J4.860G
